Variant: HFE mutation
KEGG variant 3077v1, Homo sapiens
Type: Loss of function
Gene: HFE  hereditary hemochromatosis protein isoform 1 precursor

[Variations]
* mutations; OmimVar: 613609

[Networks]
* TGFB signaling (nt06507)

[Diseases]
* Hemochromatosis (H00211)

[References]
* Pantopoulos K. Inherited Disorders of Iron Overload. Front Nutr 5:103 (2018) PMID:30420953
